Cadmium (part 1 of 3)
Danio rerio, Comparative Toxicogenomics Database, MeSH D002104

Cadmium affects the expression of mRNA:
- abca1a, abcb5, acer1, agxtb, and3, ankrd22, anpepla, anxa1a, arl8bb, atf7ip2, atp2b3b, baiap2l2b, blm, cab39l1, camk2b2, cap1, capn2b, capns1b, casp10, caspa, cbx3a, cbx7a, ccdc80, ccdc85a, ccl34a.4, ccn1, cd44a, cd99l2, cdcp1a, cdk2, cdkn3, cebpb, chia.6, chs3, cidea, cishb, cldn23.1, cldne, cldni, cmah, cmbl, col10a1a, col10a1b, creg2, cryba1b, cspp1a, cst14b.2, ctbp1, cth, cth1, ctsl.1, cyb5r2, cyp4f3, ddx20, dhrs13l1, diras1b, dpf1, ecrg4a, ehd1a, elovl2, enam, epg5, epgn, esr2a, ethe1, tslig3a, fbxo32, fgb, fgf19, fn1b, fosab, foxq1b, fstb, fstl4, fthl27, fthl28, fthl31, ftr83, gapdh, gem, gh1, gig2o, gjb1a, gjb3, gldc, glulc, gna15.1, gpt, greb1, grhl3, gsr, gstm.3, gsto2, gstp1.2, haus3, herc56.4, hgd, hhla2a.1, hif1an, hoxc13a, hsd17b12a, hsp90aa1.2, hspa12a.3, hspbp1, ifitm1, ifngr1, igfbp1a, igfbp1b, il15l, il21r.1, il4r.1, il4r.2, ildr1a, ints2, irf6, jac11, jdp2b, kcnc4, klf11b, klf9, krt1-19e, lect2.1, lect2.2, lect2.3, lpxn, lratd2a, lrit2, lyve1a, mala.2, mapk11, marco, mars2, marveld2b, mettl14, mgst3b, mknk2b, mks1, mmp13a.1, moxd1, ms4a17a.1, ms4a17a.12, ms4a17a.2, ms4a17a.7, mvda, mvp, mxra8b, mybl2b, myh7l, myo1b, nars1 (PMID 29287281)
- nck2b, nfil3-6, npsn, oclna, ogal, or113-4, or15.37, or90j1, or93a8, pcp4a, pdx1, pfkfb3, pgd, pir, pitpnaa, pla2g7, plac8.1, pole, ponzr3, prc2, prdx1, prim1, ptges, ptgr1.2, pvalb5, pvalb8, rab18b, rab42b, rab43, rabgap1l2, rabl3, rad9a, rcor2, rhov, ripk4, rmdn1, rnf4, rpz6, rtkn2, rtn4b, s100a11, sart3, scpp8, sctr, sec14l7, six6b, slc12a3, slc16a9a, slc16a9b, slc25a45, slc2a9l1, slc30a1a, slc30a8, slc4a2a, smtlb, snap23.2, sp9, spaca4l, sqstm1, stat1b, stc1l, stk35, stm, sult1st5, sult6b1, supt20h, suv39h1b, tagln2, tat, tex2l, tfap2b, tgm5l, thraa, timp2b, tmem186, tmprss13a, tnfrsf9a, tpmt.1, tpmt.2, tubb4bl, ucp1, ugt5a4, ugt5g2, vip, vsig10, vwa5a, zbtb7b, zic5, znf366, znf395a (PMID 29287281)
- il10, il1b, il6, nfkbiaa, nfkbiab, nos2a, tnfa (PMID 28458151)
- cat, keap1a, keap1b, nfe2l2a, rela, sod1 (PMID 27642707)
- gpx1a, sod2 (PMID 28212397)
- csf1ra (PMID 34752834)

Cadmium results in increased expression of mRNA:
- apoeb, baxa, casp3a, casp8, casp9, il1b, irf8 (PMID 34752834)
- cldnb, cldni, mmp13a.1, mmp9, stat3 (PMID 29287281)
- gadd45bb, gstp1.2, hmox1a, hsp70.3, prdx1 (PMID 28212397)
- cat, nfe2l2a, sod1 (PMID 27323295)
- esr1, thraa, TNF (PMID 36084721)
- nos2a, ptgs2b, tnfa (PMID 27642707)
- dnmt1, tp53 (PMID 32045767)
- hsp70.1, s100z (PMID 32645607)
- MT1, mtf1 (PMID 17269467)
- mt2 (PMID 16690118)
- slc39a10 (PMID 21756885)

Cadmium results in decreased expression of mRNA:
- bcl2a, elavl3, gap43, gfap, gli2b, il6, nes, neurog1, p2ry12, shha, syn2a (PMID 34752834)
- AHR, arnt2, cyp1a (PMID 29107029)
- msh2, msh6, sod1 (PMID 23143036)
- atp2b1a, nkx2.2a (PMID 29287281)
- nfkbiaa, nfkbiab (PMID 27642707)
- ompb, trpc2b (PMID 32645607)
- slc30a1a (PMID 21756885)

Cadmium results in decreased activity of protein:
- cat, sod1 (PMID 27323295)
- casp3a (PMID 36084721)

Cadmium results in decreased expression of:
- msh2, msh6 (PMID 26130599)

Cadmium results in decreased expression of protein:
- elavl3 (PMID 34752834)

Cadmium affects the localization of protein:
- mtf1 (PMID 17269467)

Cadmium results in increased activity of protein:
- sod1 (PMID 36084721)

Interactions in context:
- ABCC2 protein results in increased secretion of Cadmium (PMID 21266201)
- Cadmium inhibits the reaction [Tetrachlorodibenzodioxin results in increased expression of AHR mRNA] (PMID 29107029)
- Cadmium affects the reaction [Tetrachlorodibenzodioxin affects the expression of AK2 protein] (PMID 29107029)
- Cadmium inhibits the reaction [Tetrachlorodibenzodioxin results in increased expression of ALDH1A2 protein] (PMID 29107029)
- Cadmium inhibits the reaction [Tetrachlorodibenzodioxin results in decreased expression of ALDOAA protein] (PMID 29107029)
- Cadmium inhibits the reaction [Tetrachlorodibenzodioxin results in decreased expression of ALDOCB protein] (PMID 29107029)
- Cadmium affects the reaction [Tetrachlorodibenzodioxin affects the expression of ANXA1A protein] (PMID 29107029)
- Cadmium affects the reaction [Tetrachlorodibenzodioxin affects the expression of ANXA2A protein] (PMID 29107029)
- Cadmium affects the reaction [Tetrachlorodibenzodioxin affects the expression of ARHGDIA protein] (PMID 29107029)
- Cadmium inhibits the reaction [Tetrachlorodibenzodioxin results in increased expression of ARNT2 mRNA] (PMID 29107029)
- [Cadmium Chloride results in increased abundance of Cadmium] which results in decreased expression of BCL2 mRNA (PMID 34968615)
- [[Polystyrenes results in increased abundance of Microplastics] co-treated with [Cadmium Chloride results in increased abundance of Cadmium]] results in decreased expression of BCL2 mRNA (PMID 34968615)
- Cadmium affects the reaction [Tetrachlorodibenzodioxin affects the expression of BLVRB protein] (PMID 29107029)
- [[Polystyrenes results in increased abundance of Microplastics] co-treated with [Cadmium Chloride results in increased abundance of Cadmium]] results in increased activity of CASP3A protein (PMID 34968615)
- [[Polystyrenes results in increased abundance of Microplastics] co-treated with [Cadmium Chloride results in increased abundance of Cadmium]] results in increased activity of CASP8 protein (PMID 34968615)
- [[Polystyrenes results in increased abundance of Microplastics] co-treated with [Cadmium Chloride results in increased abundance of Cadmium]] results in increased expression of CASP8 mRNA (PMID 34968615)
- [Cadmium Chloride results in increased abundance of Cadmium] which results in increased expression of CASP9 mRNA (PMID 34968615)
- [Cadmium co-treated with acetamiprid] results in increased expression of CASP9 mRNA (PMID 36084721)
- [[Polystyrenes results in increased abundance of Microplastics] co-treated with [Cadmium Chloride results in increased abundance of Cadmium]] results in increased activity of CASP9 protein (PMID 34968615)
- [[Polystyrenes results in increased abundance of Microplastics] co-treated with [Cadmium Chloride results in increased abundance of Cadmium]] results in increased expression of CASP9 mRNA (PMID 34968615)
- Cadmium results in increased expression of and affects the activity of CAT protein (PMID 27642707)
- [[Polystyrenes results in increased abundance of Microplastics] co-treated with [Cadmium Chloride results in increased abundance of Cadmium]] results in decreased activity of CAT protein (PMID 34968615)
- [Cadmium co-treated with acetamiprid] results in increased expression of CYP19A1A mRNA (PMID 36084721)
- Cadmium inhibits the reaction [Tetrachlorodibenzodioxin results in increased expression of and results in increased activity of CYP1A protein] (PMID 29107029)
- Cadmium inhibits the reaction [Tetrachlorodibenzodioxin results in increased expression of CYP1A mRNA] (PMID 29107029)
- [cadmium nitrate results in increased abundance of Cadmium] which results in increased expression of DNMT1 mRNA (PMID 33586102)
- [cadmium nitrate results in increased abundance of Cadmium] which affects the expression of DNMT3AA mRNA (PMID 33586102)
- [cadmium nitrate results in increased abundance of Cadmium] which affects the expression of DNMT3BA mRNA (PMID 33586102)
- [cadmium nitrate results in increased abundance of Cadmium] which affects the expression of DNMT3BB.2 mRNA (PMID 33586102)
- Cadmium affects the reaction [Tetrachlorodibenzodioxin affects the expression of EEF1B2 protein] (PMID 29107029)
- [cadmium nitrate results in increased abundance of Cadmium] which results in increased expression of ERBB3A mRNA (PMID 33586102)
- [cadmium nitrate results in increased abundance of Cadmium] which results in decreased expression of ERBB4A mRNA (PMID 33586102)
- Cadmium affects the reaction [Tetrachlorodibenzodioxin affects the expression of ETFA protein] (PMID 29107029)
- [Copper co-treated with Arsenic co-treated with Nickel co-treated with Manganese co-treated with Cadmium] results in increased expression of GATA4 mRNA (PMID 37418944)
- [[Polystyrenes results in increased abundance of Microplastics] co-treated with [Cadmium Chloride results in increased abundance of Cadmium]] results in decreased expression of GHRA mRNA (PMID 34968615)
- [Cadmium co-treated with [Polypropylenes results in increased abundance of Microplastics]] results in increased expression of GPX1A mRNA (PMID 39288879)
- [Cadmium co-treated with [Polyvinyl Chloride results in increased abundance of Microplastics]] results in increased expression of GPX1A mRNA (PMID 39288879)
- Cadmium affects the reaction [Tetrachlorodibenzodioxin affects the expression of HNRNPA0B protein] (PMID 29107029)
- Cadmium affects the reaction [Tetrachlorodibenzodioxin affects the expression of HNRNPABB protein] (PMID 29107029)
- Cadmium affects the reaction [Tetrachlorodibenzodioxin affects the expression of HPDB protein] (PMID 29107029)
- [Cadmium Chloride results in increased abundance of Cadmium] which results in increased expression of HSP70 mRNA (PMID 34968615)
- [[Polystyrenes results in increased abundance of Microplastics] co-treated with [Cadmium Chloride results in increased abundance of Cadmium]] results in increased expression of HSP70 mRNA (PMID 34968615)
- [Cadmium Chloride results in increased abundance of Cadmium] which results in increased expression of HSP70.1 mRNA (PMID 27784643)
- Cadmium affects the reaction [Tetrachlorodibenzodioxin affects the expression of HSP70.3 protein] (PMID 29107029)
- [perfluorooctane sulfonic acid co-treated with Cadmium] results in increased expression of HSP70.3 mRNA (PMID 21184528)
- [Cadmium Chloride results in increased abundance of Cadmium] which results in decreased expression of HSP70L mRNA (PMID 27784643)
- Cadmium affects the reaction [Tetrachlorodibenzodioxin affects the expression of HSPA5 protein] (PMID 29107029)
- Cadmium affects the reaction [Tetrachlorodibenzodioxin affects the expression of HSPA8 protein] (PMID 29107029)
- Cadmium affects the reaction [Tetrachlorodibenzodioxin affects the expression of HSPD1 protein] (PMID 29107029)
- [[Polystyrenes results in increased abundance of Microplastics] co-treated with [Cadmium Chloride results in increased abundance of Cadmium]] results in decreased expression of IGF1 mRNA (PMID 34968615)
- [Cadmium Chloride results in increased abundance of Cadmium] which results in decreased expression of IGF1RA mRNA (PMID 34968615)
- [[Polystyrenes results in increased abundance of Microplastics] co-treated with [Cadmium Chloride results in increased abundance of Cadmium]] results in decreased expression of IGF1RA mRNA (PMID 34968615)
- [[Polystyrenes results in increased abundance of Microplastics] co-treated with [Cadmium Chloride results in increased abundance of Cadmium]] results in decreased expression of IGF1RB mRNA (PMID 34968615)
- [[Polystyrenes results in increased abundance of Microplastics] co-treated with [Cadmium Chloride results in increased abundance of Cadmium]] results in increased expression of IGFBP1A mRNA (PMID 34968615)
- [Cadmium Chloride results in increased abundance of Cadmium] which results in decreased expression of IGFBP2B mRNA (PMID 34968615)
- [[Polystyrenes results in increased abundance of Microplastics] co-treated with [Cadmium Chloride results in increased abundance of Cadmium]] results in decreased expression of IGFBP2B mRNA (PMID 34968615)
- [[Polystyrenes results in increased abundance of Microplastics] co-treated with [Cadmium Chloride results in increased abundance of Cadmium]] results in decreased expression of IGFBP5A mRNA (PMID 34968615)
- [[Polystyrenes results in increased abundance of Microplastics] co-treated with [Cadmium Chloride results in increased abundance of Cadmium]] results in decreased expression of IGFBP6A mRNA (PMID 34968615)
- [Cadmium Chloride results in increased abundance of Cadmium] which results in decreased expression of IGFBP6B mRNA (PMID 34968615)
- [[Polystyrenes results in increased abundance of Microplastics] co-treated with [Cadmium Chloride results in increased abundance of Cadmium]] results in decreased expression of IGFBP6B mRNA (PMID 34968615)
- [Cadmium co-treated with [Polypropylenes results in increased abundance of Microplastics]] results in increased expression of IL1B mRNA (PMID 39288879)
- [Cadmium co-treated with [Polypropylenes results in increased abundance of Microplastics]] results in increased expression of IL1B protein (PMID 39288879)
- [Cadmium co-treated with [Polyvinyl Chloride results in increased abundance of Microplastics]] results in increased expression of IL1B mRNA (PMID 39288879)
- [Cadmium co-treated with [Polyvinyl Chloride results in increased abundance of Microplastics]] results in increased expression of IL1B protein (PMID 39288879)
- [Copper co-treated with Arsenic co-treated with Nickel co-treated with Manganese co-treated with Cadmium] results in increased expression of KCNH2A mRNA (PMID 37418944)
- [Copper co-treated with Arsenic co-treated with Nickel co-treated with Manganese co-treated with Cadmium] results in increased expression of KCNH6B mRNA (PMID 37418944)
- [Copper co-treated with Arsenic co-treated with Nickel co-treated with Manganese co-treated with Cadmium] results in decreased expression of KCNQ1 mRNA (PMID 37418944)
- Cadmium affects the reaction [Tetrachlorodibenzodioxin affects the expression of KCTD12.2 protein] (PMID 29107029)
- [[Polystyrenes results in increased abundance of Microplastics] co-treated with [Cadmium Chloride results in increased abundance of Cadmium]] results in increased expression of KEAP1B mRNA (PMID 34968615)
- Cadmium inhibits the reaction [Tetrachlorodibenzodioxin results in decreased expression of LDHBA protein] (PMID 29107029)
- Cadmium affects the reaction [Tetrachlorodibenzodioxin affects the expression of MDH2 protein] (PMID 29107029)
- Acetylcysteine inhibits the reaction [Cadmium results in decreased expression of MSH6 mRNA] (PMID 23143036)
- Butylated Hydroxytoluene inhibits the reaction [Cadmium results in decreased expression of MSH6 mRNA] (PMID 23143036)
- Mannitol inhibits the reaction [Cadmium results in decreased expression of MSH6 mRNA] (PMID 23143036)
- Cadmium promotes the reaction [MTF1 protein binds to MT1 promoter] (PMID 17269467)
- [Cadmium Chloride results in increased abundance of Cadmium] which results in increased expression of MT2 mRNA (PMID 34968615)
- [Cadmium co-treated with Zinc] results in increased expression of MT2 mRNA (PMID 21756885)
- Cadmium inhibits the reaction [Tetrachlorodibenzodioxin results in increased expression of MT2 protein] (PMID 29107029)
- [cadmium nitrate results in increased abundance of Cadmium] which results in increased expression of MT2 mRNA (PMID 33586102)
- [[Polystyrenes results in increased abundance of Microplastics] co-treated with [Cadmium Chloride results in increased abundance of Cadmium]] results in increased expression of MT2 mRNA (PMID 34968615)
- Zinc inhibits the reaction [Cadmium results in increased expression of MT2 mRNA] (PMID 21756885)
- Cadmium affects the localization of and results in increased activity of MTF1 protein (PMID 17269467)
- [Copper co-treated with Arsenic co-treated with Nickel co-treated with Manganese co-treated with Cadmium] results in increased expression of MYH6 mRNA (PMID 37418944)
- [[Polystyrenes results in increased abundance of Microplastics] co-treated with [Cadmium Chloride results in increased abundance of Cadmium]] results in increased expression of NFE2L2A mRNA (PMID 34968615)
- [Copper co-treated with Arsenic co-treated with Nickel co-treated with Manganese co-treated with Cadmium] results in increased expression of NKX2.5 mRNA (PMID 37418944)
- [Copper co-treated with Arsenic co-treated with Nickel co-treated with Manganese co-treated with Cadmium] results in increased expression of NPPA mRNA (PMID 37418944)
- [Cadmium Chloride results in increased abundance of Cadmium] which results in decreased expression of OR62B3 mRNA (PMID 27784643)
- [Cadmium Chloride results in increased abundance of Cadmium] which results in decreased expression of OR70A11 mRNA (PMID 27784643)
- [Cadmium Chloride results in increased abundance of Cadmium] which results in increased expression of PER2 mRNA (PMID 27784643)
- Cadmium affects the reaction [Tetrachlorodibenzodioxin affects the expression of PGK1 protein] (PMID 29107029)
- Cadmium affects the reaction [Tetrachlorodibenzodioxin affects the expression of PNP5B protein] (PMID 29107029)
- Cadmium affects the reaction [Tetrachlorodibenzodioxin affects the expression of PRDX1 protein] (PMID 29107029)
- Cadmium inhibits the reaction [Tetrachlorodibenzodioxin results in decreased expression of PSMA1 protein] (PMID 29107029)
- Cadmium inhibits the reaction [Tetrachlorodibenzodioxin results in decreased expression of PSMA2 protein] (PMID 29107029)
- Cadmium inhibits the reaction [Tetrachlorodibenzodioxin results in decreased expression of PSMA4 protein] (PMID 29107029)
- Cadmium inhibits the reaction [Tetrachlorodibenzodioxin results in decreased expression of PSMB7 protein] (PMID 29107029)
- Cadmium affects the reaction [Tetrachlorodibenzodioxin affects the expression of PSMC5 protein] (PMID 29107029)
- Cadmium inhibits the reaction [Tetrachlorodibenzodioxin results in increased expression of RAN protein] (PMID 29107029)
- [Cadmium Chloride results in increased abundance of Cadmium] which results in decreased expression of S100A11 mRNA (PMID 27784643)
- [Copper co-treated with Arsenic co-treated with Nickel co-treated with Manganese co-treated with Cadmium] results in decreased expression of SCN5LAB mRNA (PMID 37418944)
- [Cadmium co-treated with Zinc] results in increased expression of SLC30A1 mRNA (PMID 21756885)
- [Cadmium co-treated with Zinc] results in increased expression of SLC39A10 mRNA (PMID 21756885)
- Cadmium affects the expression of and affects the activity of SOD1 protein (PMID 27642707)
- [perfluorooctane sulfonic acid co-treated with Cadmium] results in increased expression of SOD1 mRNA (PMID 21184528)
- [[Polystyrenes results in increased abundance of Microplastics] co-treated with [Cadmium Chloride results in increased abundance of Cadmium]] results in increased expression of SOD1 mRNA (PMID 34968615)
- [[Polystyrenes results in increased abundance of Microplastics] co-treated with [Cadmium Chloride results in increased abundance of Cadmium]] results in decreased activity of SOD2 protein (PMID 34968615)
- Cadmium affects the reaction [Tetrachlorodibenzodioxin affects the expression of SSB protein] (PMID 29107029)
- Cadmium affects the reaction [Tetrachlorodibenzodioxin affects the expression of STIP1 protein] (PMID 29107029)
- Cadmium inhibits the reaction [Tetrachlorodibenzodioxin results in increased expression of SULT6B1 protein] (PMID 29107029)
- [Copper co-treated with Arsenic co-treated with Nickel co-treated with Manganese co-treated with Cadmium] results in increased expression of TBX20 mRNA (PMID 37418944)
- Cadmium affects the reaction [Tetrachlorodibenzodioxin affects the expression of TCP1 protein] (PMID 29107029)
- [Cadmium co-treated with acetamiprid] results in increased expression of THRAB mRNA (PMID 36084721)
- [Cadmium co-treated with acetamiprid] results in decreased expression of TNF mRNA (PMID 36084721)
- [Cadmium co-treated with [Polypropylenes results in increased abundance of Microplastics]] results in increased expression of TNFA protein (PMID 39288879)
- [Cadmium co-treated with [Polyvinyl Chloride results in increased abundance of Microplastics]] results in increased expression of TNFA protein (PMID 39288879)
- [Cadmium co-treated with acetamiprid] results in increased expression of TP53 mRNA (PMID 36084721)
- Cadmium affects the reaction [Tetrachlorodibenzodioxin affects the expression of TPI1B protein] (PMID 29107029)
- Cadmium affects the reaction [Tetrachlorodibenzodioxin affects the expression of TPM4A protein] (PMID 29107029)
- Cadmium affects the reaction [Tetrachlorodibenzodioxin affects the expression of TPT1 protein] (PMID 29107029)
- [Cadmium Chloride results in increased abundance of Cadmium] which results in increased expression of TXN mRNA (PMID 31310794)
- Cadmium affects the reaction [Tetrachlorodibenzodioxin affects the expression of WDR1 protein] (PMID 29107029)

Effects on cell and tissue processes:
- [Cadmium Chloride results in increased abundance of Cadmium] promotes the reaction [[Polystyrenes results in increased abundance of Microplastics] which results in decreased antioxidant activity], in Embryo, Nonmammalian (PMID 34968615)
- Cadmium results in increased apoptotic chromosome condensation, in Liver (PMID 27323295)
- Cadmium results in increased apoptotic process, in Embryo, Nonmammalian, Brain (PMID 34752834)
- [Cadmium Chloride results in increased abundance of Cadmium] which affects auditory behavior, in Embryo, Nonmammalian (PMID 37060951)
- [Calcium Chloride results in increased abundance of Calcium] inhibits the reaction [[Cadmium Chloride results in increased abundance of Cadmium] which affects auditory behavior], in Embryo, Nonmammalian (PMID 37060951)
- [Cadmium affects embryo development] which affects bone development, in Embryo, Nonmammalian, Spine (PMID 34752834)
- [Cadmium affects embryo development] which affects brain development, in Embryo, Nonmammalian, Brain (PMID 34752834)
- [[Polypropylenes results in increased abundance of Microplastics] which affects cadmium ion homeostasis] which results in increased abundance of Cadmium, in Intestines (PMID 39288879)
- Cadmium results in decreased catalase activity, in Liver (PMID 27642707)
- [Cadmium results in decreased catalase activity] which results in decreased activity of CAT protein, in Liver (PMID 27642707)
- Cadmium results in increased catalase activity, in Ovary (PMID 27642707)
- Cadmium results in increased catalase activity, in Brain (PMID 27642707)
- [Cadmium results in increased catalase activity] which results in increased activity of CAT protein, in Ovary (PMID 27642707)
- [Cadmium results in increased catalase activity] which results in increased activity of CAT protein, in Brain (PMID 27642707)
- Cadmium results in increased cell death, in Embryo, Nonmammalian (PMID 32045767)
- Cadmium results in increased cell population proliferation, in Embryo, Nonmammalian, Mesencephalon, Microglia (PMID 34752834)
- Cadmium results in increased detection of oxidative stress, in Embryonic Structures (PMID 23143036)
- Cadmium results in increased detection of oxidative stress, in Liver (PMID 27323295, 27642707)
- [Cadmium results in increased detection of oxidative stress] which results in increased abundance of Malondialdehyde, in Brain (PMID 27642707)
- [Cadmium results in increased detection of oxidative stress] which results in increased abundance of Malondialdehyde, in Liver (PMID 27642707)
- [Cadmium results in increased detection of oxidative stress] which results in increased abundance of Nitric Oxide, in Brain (PMID 27642707)
- [Cadmium results in increased detection of oxidative stress] which results in increased abundance of Nitric Oxide, in Liver (PMID 27642707)
- [Cadmium results in increased detection of oxidative stress] which results in increased abundance of Reactive Oxygen Species, in Brain (PMID 27642707)
- [Cadmium results in increased detection of oxidative stress] which results in increased abundance of Reactive Oxygen Species, in Liver (PMID 27642707)
- [Cadmium results in increased detection of oxidative stress] which results in increased lipid oxidation, in Liver (PMID 27323295)
- [[Cadmium results in increased detection of oxidative stress] which results in increased lipid oxidation] which results in increased abundance of Lipid Peroxides, in Liver (PMID 27323295)
- [Cadmium results in increased detection of oxidative stress] which results in increased protein oxidation, in Liver (PMID 27323295)
- Cadmium affects embryo development, in Embryo, Nonmammalian (PMID 34752834)
- [Cadmium affects embryo development] which affects heart development, in Embryo, Nonmammalian, Heart (PMID 34752834)
- [Cadmium affects mitotic cell cycle process] which results in decreased G1 to G0 transition, in Embryo, Nonmammalian (PMID 34752834)
- [Cadmium affects mitotic cell cycle process] which results in increased G2/M transition of mitotic cell cycle, in Embryo, Nonmammalian (PMID 34752834)
- Cadmium affects growth, in Embryo, Nonmammalian (PMID 34752834)
- [Cadmium Chloride results in increased abundance of Cadmium] which results in decreased hatching, in Embryo, Nonmammalian (PMID 37060951)
- [Copper co-treated with Arsenic co-treated with Nickel co-treated with Manganese co-treated with Cadmium] results in decreased heart contraction, in Embryo, Nonmammalian, Heart (PMID 37418944)
